One subsystem of Smallbone2013 - Yeast metabolic model with modular rate law (BioModels BIOMD0000000472), a genome-scale metabolic model of Saccharomyces cerevisiae S288C: 12 reactions.
The model assigns no subsystems; reactions are grouped by the KEGG pathway of their KEGG reaction, so a group may be only a fragment of its pathway.

1. aspartate kinase
   ATP + L-aspartate ⇌ 4-phospho-L-aspartate + ADP  (cell)

2. aspartate-semialdehyde dehydrogenase
   4-phospho-L-aspartate + NADPH ⇌ L-aspartate 4-semialdehyde + NADP(+) + phosphate  (cell)

3. homoserine dehydrogenase (NADP)
   L-aspartate 4-semialdehyde + NADPH ⇌ L-homoserine + NADP(+)  (cell)

4. homoserine kinase
   ATP + L-homoserine ⇌ ADP + O-phospho-L-homoserine  (cell)

5. threonine synthase
   O-phospho-L-homoserine ⇌ L-threonine + phosphate  (cell)

6. phosphoglycerate dehydrogenase
   3-phosphoglycerate + NAD ⇌ 3-phospho-hydroxypyruvate + NADH  (cell)

7. phosphoserine transaminase
   3-phospho-hydroxypyruvate + L-glutamate ⇌ 2-oxoglutarate + 3-phospho-serine  (cell)

8. phosphoserine phosphatase (L-serine)
   3-phospho-serine ⇌ L-serine + phosphate  (cell)

9. cystathionine beta-synthase
   L-homocysteine + L-serine ⇌ L-cystathionine  (cell)

10. glycine hydroxymethyltransferase
   L-serine + THF ⇌ 5,10-methylenetetrahydrofolate + L-glycine  (cell)

11. phosphatidylserine synthase
   CDP-diacylglycerol + L-serine ⇌ CMP + phosphatidyl-L-serine  (cell)

12. phosphoglycerate mutase
   3-phosphoglycerate ⇌ 2-phospho-D-glyceric acid  (cell)

Subsystem: Glycine, serine and threonine metabolism